Pathway figure: Key mechanism diagram of the combination of JZOL and AZ in the treatment of MPP
Paper: A computational-based new treatment strategy with three-armed RCT on Mycoplasma pneumoniae pneumonia in children. Chengliang Zhong, et al. Chin Med. 2025;20(NA). PMC12210776, F4
Text mining of the figure suggests these Homo sapiens genes: CASP7, TNF, CCL20, MMP14, SELE, PTGS2, CXCL1, MMP3, ICAM1

Caption: Key mechanism diagram of the combination of JZOL and AZ in the treatment of MPP. By intervening in the TNF signaling pathway, MAPK signaling pathway, and PI3K-Akt signaling pathway, the therapeutic regimen of JZOL combined with AZ impacts cell survival and apoptosis, transcription factors, leukocyte recruitment and activation, extracellular matrix remodeling, inflammatory mediator synthesis, and cell adhesion
